MNXR174530: Mg2+-ATPase

Reaction: H(+) (MNXM1) [side 1] + ADP (MNXM40333) [side 1] + 1,2-dioctadecanoyl-sn-glycero-3-phospho-(1'-sn-glycerol-3'-phosphate) (MNXM739998) [side 2] + phosphate (MNXM9) [side 1] = ATP (MNXM3) [side 1] + 1,2-dioctadecanoyl-sn-glycero-3-phospho-(1'-sn-glycerol-3'-phosphate) (MNXM739998) [side 1] + H2O (WATER) [side 1]
Mass and charge balanced. Transport between compartments.
Compounds:
- H(+) (MNXM1; mnx:PROTON), H, charge 1, SMILES [H+]
- ADP (MNXM40333; chebi:456216), C10H12N5O10P2, charge -3, SMILES NC1=NC=NC2=C1N=CN2[C@@H]1O[C@H](COP(=O)([O-])OP(=O)([O-])[O-])[C@@H](O)[C@H]1O
- 1,2-dioctadecanoyl-sn-glycero-3-phospho-(1'-sn-glycerol-3'-phosphate) (MNXM739998; slm:000475620), C42H81O13P2, charge -3, SMILES CCCCCCCCCCCCCCCCCC(=O)OC[C@H](COP(=O)([O-])OC[C@@H](O)COP(=O)([O-])[O-])OC(=O)CCCCCCCCCCCCCCCCC
- phosphate (MNXM9; chebi:43474), HO4P, charge -2, SMILES [H]OP(=O)([O-])[O-]
- ATP (MNXM3; chebi:30616), C10H12N5O13P3, charge -4, SMILES NC1=NC=NC2=C1N=CN2[C@@H]1O[C@H](COP(=O)([O-])OP(=O)([O-])OP(=O)([O-])[O-])[C@@H](O)[C@H]1O
- H2O (WATER; mnx:WATER), H2O, charge 0, SMILES [H]O[H]
EC numbers: 3.6.3.1 (Transferred entry: 7.6.2.1)

The same reaction in each source database:
- ModelSEED rxn18203 (Mg2+-ATPase; 3.6.3.1-RXN.ce.metaexp.CPD-12820_CPD-12820; ATP phosphohydrolase (phospholipid-flipping); aminophospholipid-transporting ATPase; flippase; phospholipid-translocating ATPase): H2O [inside] + ATP [inside] + phosphatidylglycerophosphate (dioctadecanoyl, n-C18:0) [inside] = ADP [inside] + Phosphate [inside] + H+ [inside] + phosphatidylglycerophosphate (dioctadecanoyl, n-C18:0) [outside]
